Membrane primary amine oxidase (AOC3, UniProt Q16853)

Organism: Homo sapiens
Cofactors: 2 Copper, 4 Calcium, 2 Topaquinone
EC: 1.4.3.21
Copies in the complex: 2

Function
Cell adhesion protein that participates in lymphocyte recirculation by mediating the binding of lymphocytes to peripheral lymph node vascular endothelial cells in an L-selectin-independent fashion. Has a monoamine oxidase activity. May play a role in adipogenesis.

Reactions catalysed
1,3-Diaminopropane + Oxygen + Water => 3-Aminopropionaldehyde + Ammonia + Hydrogen peroxide